SARS‐CoV‐2 modulation of RIG‐I‐MAVS signaling: Potential mechanisms of impairment on host antiviral immunity and therapeutic approaches
SARS‐CoV‐2 modulation of RIG‐I‐MAVS signaling: Potential mechanisms of impairment on host antiviral immunity and therapeutic approaches. Mingming Wang, et al. 2022 Sep;1(2):e29. PMC9878249, F6

The interaction of SARS‐CoV‐2 proteins on RIG‐I‐MAVS pathway. SARS‐CoV‐2 RNA activates the RIG‐I‐MAVS‐dependent IFN signaling pathway. During SARS‐CoV‐2 infection, various proteins of SARS‐CoV‐2 can act differently on RIG‐I‐MAVS to antagonize the antiviral type I IFN response. IFN, interferon; MAVS, mitochondrial antiviral signaling; RIG‐I, retinoic acid‐inducible gene I.

Text mining of the figure suggests these Homo sapiens genes: MAVS, TRAF3, TBK1, IRF3, IRF7
